# Prkcz (protein kinase C, zeta)

Organism: Rattus norvegicus
Source: PhosphoSitePlus regulatory sites

Modified sites with a known effect (3):
- S186 phosphorylation: TCRRHMDsVMPSQEP | function: molecular association, regulation | protein binding: 14-3-3 beta (induced); RAF1 (induced) | PMID 10620507
- T410 phosphorylation: GPGDTTStFCGTPNY | domain Pkinase | function: protein degradation; intracellular localization; enzymatic activity, induced | process: cytoskeletal reorganization; transcription, altered | protein binding: TNNI1 (induced); desmin (induced); TPM1 (induced); MYO1C (induced); TNNT1 (induced) | PMID 11141077; 11222751; 14580237; 17724026
- T560 phosphorylation: TSEPVQLtPDDEDVI | domain Pkinase_C | function: protein degradation; phosphorylation; enzymatic activity, induced | process: cytoskeletal reorganization | protein binding: desmin (disrupted); TNNT1 (disrupted); TPM1 (induced); MYO1C (induced); TNNI1 (disrupted) | PMID 11141077; 14580237; 17724026

Protein type: EC 2.7.11.13; KINASE; Kinase, protein; Protein kinase, AGC; Protein kinase, Ser/Thr (non-receptor)
UniProt: P09217
